ABI1-WASL complex

Organism: Homo sapiens

Subunits:
Abl interactor 1 (ABI1, UniProt Q8IZP0). May act in negative regulation of cell growth and transformation by interacting with nonreceptor tyrosine kinases ABL1 and/or ABL2. May play a role in regulation of EGF-induced Erk pathway activation. Involved in cytoskeletal reorganization and EGFR signaling. Together with EPS8 participates in transduction of signals from Ras to Rac. In vitro, a trimeric complex of ABI1, EPS8 and SOS1 exhibits Rac specific guanine nucleotide exchange factor (GEF) activity and ABI1 seems to act as an adapter in the complex. Regulates ABL1/c-Abl-mediated phosphorylation of MENA. Recruits WASF1 to lamellipodia and there seems to regulate WASF1 protein level
Neural Wiskott-Aldrich syndrome protein (WASL, UniProt O00401). Regulates actin polymerization by stimulating the actin-nucleating activity of the Arp2/3 complex. Involved in mitosis and cytokinesis, via its role in the regulation of actin polymerization. Binds to HSF1/HSTF1 and forms a complex on heat shock promoter elements (HSE) that negatively regulates HSP90 expression.